(S)-allantoin degradation in Acinetobacter baumannii (strain AYE)

Class: Nitrogen metabolism

Sub-pathway: (S)-ureidoglycolate from allantoate (aminidohydrolase route)
Step 1 of 1: Probable allantoicase, gene alc (ABAYE0128), UniProt B0V9T8, EC 3.5.3.4
  allantoate + H2O = (S)-ureidoglycolate + urea [RHEA:11016]
  Evidence for the pathway: by sequence model
